MNXR102946: Phospholipid: diacylglycerol acyltransferase (16:0)

Reaction: 1,2-Diacyl-sn-glycerol (1-(9Z)-octadecenoyl,2-(11Z)-octadecenoyl, 18:1(9Z)/18:1(11Z)) (MNXM145573) + 1-(11Z)-octadecenoyl,2-hexadecanoyl-sn-glycerol 3-phosphate (MNXM145696) = Triacylglycerol (18:1(9Z)/18:1(11Z)/16:0) (MNXM728647) + 1-(11E-octadecenoyl)-sn-glycero-3-phosphate (MNXM732145)
Not balanced or not checked.
Compounds:
- 1,2-Diacyl-sn-glycerol (1-(9Z)-octadecenoyl,2-(11Z)-octadecenoyl, 18:1(9Z)/18:1(11Z)) (MNXM145573; biggM:12dgr1819Z18111Z)
- 1-(11Z)-octadecenoyl,2-hexadecanoyl-sn-glycerol 3-phosphate (MNXM145696; biggM:pa18111Z160)
- Triacylglycerol (18:1(9Z)/18:1(11Z)/16:0) (MNXM728647; biggM:tag1819Z18111Z160)
- 1-(11E-octadecenoyl)-sn-glycero-3-phosphate (MNXM732145; slm:000020617), C21H39O7P, charge -2, SMILES CCCCCC/C=C/CCCCCCCCCC(=O)OC[C@@H](O)COP(=O)([O-])[O-]

The same reaction in each source database:
- BiGG PLDAGAT1819Z18111Z1601 (Phospholipid: diacylglycerol acyltransferase (16:0)): 1-octadec-11-enoyl-sn-glycerol 3-phosphate + Triacylglycerol (18:1(9Z)/18:1(11Z)/16:0) = 1,2-Diacyl-sn-glycerol (1-(9Z)-octadecenoyl,2-(11Z)-octadecenoyl, 18:1(9Z)/18:1(11Z)) + 1-(11Z)-octadecenoyl,2-hexadecanoyl-sn-glycerol 3-phosphate
